17beta-Estradiol-2,3-quinone (Homo sapiens): relations recorded in Recon X
The pairs below are inferred automatically from reactions and complexes. Any citations are for those, not for the pair itself.

17beta-Estradiol-2,3-quinone reacts with glutathionate(1-) [PMID 9380738, 9705753].